SKI8 (SGD:S000003181)
GO-CAM causal activity model. Organism: Saccharomyces cerevisiae S288C.

Annotated activities:
- SKI8 acts in nuclear-transcribed mRNA catabolic process, 3'-5' exonucleolytic nonsense-mediated decay [mutant phenotype: PMID 12881429]
- SKI8 has no recorded molecular function [no data found: GO_REF:0000015]
- SKI8 acts in nuclear-transcribed mRNA catabolic process, non-stop decay [mutant phenotype: PMID 17660569]
- SKI8 acts in reciprocal meiotic recombination [physical interaction: PMID 14992724]
- SKI8 acts in nuclear-transcribed mRNA catabolic process [mutant phenotype: PMID 9482746]
- SKI8 acts in protein-containing complex assembly [mutant phenotype: PMID 14992724]
- SKI8 acts in protein-DNA complex assembly [mutant phenotype: PMID 14992724]
Other statements:
- SKI8 (active in cytoplasm) [direct assay: PMID 14992724]
- SKI8 (located in nuclear chromosome) [direct assay: PMID 14992724]
- SKI8 (part of Ski complex) [direct assay: PMID 18042677]